Kinetic measurements of one enzymatic reaction
Escherichia coli: tRNA (guanine37-N1)-methyltransferase (EC 2.1.1.228). Source: Isolation and characterization of the human tRNA-(N1G37) methyltransferase (TRM5) and comparison to the Escherichia coli TrmD protein (PMID 15248782).
  - forward direction; recombinant; pH 7.35, 37 °C; Km(tRNA) 1.9e-05 M, Vmax 4.767e-06 mol s^-1 g^-1, concentration(unknown compound) 0.001 to 0.02 mg/ml, concentration(tRNA) 4e-07 to 6e-05 M, concentration(S-Adenosyl-L-methionine) 0.0001 M
  - forward direction; recombinant; pH 7.35, 37 °C; Vmax 3.533e-06 mol s^-1 g^-1, concentration(unknown compound) 0.001 to 0.02 mg/ml, concentration(S-Adenosyl-L-methionine) 0.0001 M, concentration(tRNA) 4e-07 to 6e-05 M, Km(tRNA) 8.6e-06 M
  - forward direction; recombinant; pH 7.35, 37 °C; Vmax 5.05e-06 mol s^-1 g^-1, concentration(unknown compound) 0.001 to 0.02 mg/ml, concentration(S-Adenosyl-L-methionine) 0.0001 M, Km(tRNA) 4.6e-05 M, concentration(tRNA) 4e-07 to 6e-05 M
Homo sapiens: tRNA (guanine37-N1)-methyltransferase (EC 2.1.1.228), TRMT5 (Q32P41). Source: Isolation and characterization of the human tRNA-(N1G37) methyltransferase (TRM5) and comparison to the Escherichia coli TrmD protein (PMID 15248782).
  - forward direction; recombinant; pH 7.35, 37 °C; concentration(S-Adenosyl-L-methionine) 5e-06 M, concentration(unknown compound) 0.001 to 0.037 mg/ml, Km(tRNA) 5.46e-08 M, Vmax 9.583e-09 mol s^-1 g^-1, concentration(tRNA) 2.5e-05 to 6e-05 M
  - forward direction; recombinant; pH 7.35, 37 °C; Vmax 7.917e-09 mol s^-1 g^-1, concentration(unknown compound) 0.001 to 0.037 mg/ml, concentration(tRNA) 2.5e-05 to 6e-05 M, Km(tRNA) 2.44e-07 M, concentration(S-Adenosyl-L-methionine) 5e-06 M
  - forward direction; recombinant; pH 7.35, 37 °C; concentration(unknown compound) 0.001 to 0.037 mg/ml, Vmax 5.05e-09 mol s^-1 g^-1, concentration(S-Adenosyl-L-methionine) 5e-06 M, concentration(tRNA) 2.5e-05 to 6e-05 M, Km(tRNA) 5.46e-06 M
  - forward direction; recombinant; pH 7.35, 37 °C; Vmax 5.967e-09 mol s^-1 g^-1, concentration(S-Adenosyl-L-methionine) 5e-06 M, concentration(unknown compound) 0.001 to 0.037 mg/ml, Km(tRNA) 5.27e-06 M, concentration(tRNA) 2.5e-05 to 6e-05 M
  - forward direction; recombinant; pH 7.35, 37 °C; concentration(S-Adenosyl-L-methionine) 5e-06 M, concentration(tRNA) 2.5e-05 to 6e-05 M, Km(tRNA) 5.9e-07 M, Vmax 8.117e-09 mol s^-1 g^-1, concentration(unknown compound) 0.001 to 0.037 mg/ml
  - forward direction; recombinant; pH 7.35, 37 °C; concentration(unknown compound) 0.001 to 0.037 mg/ml, concentration(tRNA) 2.5e-05 to 6e-05 M, Vmax 5.917e-09 mol s^-1 g^-1, concentration(S-Adenosyl-L-methionine) 5e-06 M, Km(tRNA) 7.5e-08 M
  - forward direction; recombinant; pH 7.35, 37 °C; Km(tRNA) 5.8e-07 M, concentration(tRNA) 2.5e-05 to 6e-05 M, concentration(unknown compound) 0.001 to 0.037 mg/ml, concentration(S-Adenosyl-L-methionine) 5e-06 M, Vmax 8.55e-09 mol s^-1 g^-1
  - forward direction; recombinant; pH 7.35, 37 °C; concentration(tRNA) 2.5e-05 to 6e-05 M, concentration(unknown compound) 0.001 to 0.037 mg/ml, Vmax 3.533e-09 mol s^-1 g^-1, concentration(S-Adenosyl-L-methionine) 5e-06 M, Km(tRNA) 1.8e-05 M
  - forward direction; recombinant; pH 7.35, 37 °C; concentration(S-Adenosyl-L-methionine) 5e-06 M, Km(tRNA) 4.75e-08 M, concentration(unknown compound) 0.001 to 0.037 mg/ml, concentration(tRNA) 2.5e-05 to 6e-05 M, Vmax 5.35e-09 mol s^-1 g^-1
  - forward direction; recombinant; pH 7.35, 37 °C; concentration(tRNA) 2.5e-05 to 6e-05 M, concentration(unknown compound) 0.001 to 0.037 mg/ml, Vmax 4.083e-09 mol s^-1 g^-1, Km(tRNA) 0 to 1.23e-06 M, concentration(S-Adenosyl-L-methionine) 5e-06 M
  - forward direction; recombinant; pH 7.35, 37 °C; Km(tRNA) 6.19e-06 M, concentration(S-Adenosyl-L-methionine) 5e-06 M, concentration(tRNA) 2.5e-05 to 6e-05 M, concentration(unknown compound) 0.001 to 0.037 mg/ml, Vmax 7.633e-09 mol s^-1 g^-1
  - forward direction; recombinant; pH 7.35, 37 °C; concentration(S-Adenosyl-L-methionine) 5e-06 M, Km(tRNA) 2.6e-06 M, concentration(tRNA) 2.5e-05 to 6e-05 M, concentration(unknown compound) 0.001 to 0.037 mg/ml, Vmax 5.917e-09 mol s^-1 g^-1
  - forward direction; recombinant; pH 7.35, 37 °C; concentration(unknown compound) 0.001 to 0.037 mg/ml, concentration(tRNA) 2.5e-05 to 6e-05 M, Km(tRNA) 5.97e-06 M, Vmax 6.383e-09 mol s^-1 g^-1, concentration(S-Adenosyl-L-methionine) 5e-06 M
  - forward direction; recombinant; pH 7.35, 37 °C; concentration(unknown compound) 0.001 to 0.037 mg/ml, concentration(tRNA) 2.5e-05 to 6e-05 M, Vmax 1.185e-08 mol s^-1 g^-1, Km(tRNA) 4.99e-08 M, concentration(S-Adenosyl-L-methionine) 5e-06 M
  - forward direction; recombinant; pH 7.35, 37 °C; concentration(tRNA) 2.5e-05 to 6e-05 M, Vmax 8.717e-09 mol s^-1 g^-1, concentration(unknown compound) 0.001 to 0.037 mg/ml, concentration(S-Adenosyl-L-methionine) 5e-06 M, Km(tRNA) 5.67e-08 M

Reaction: S-Adenosyl-L-methionine + tRNA <-> S-Adenosyl-L-homocysteine + tRNA containing N1-methylguanine (SABIO-RK)
MetaNetX Reaction: MNXR132693